aclacinomycin methylesterase
EC 3.1.1.95
Class: Hydrolases > Acting on ester bonds > Carboxylic-ester hydrolases
Systematic name: aclacinomycin T acylhydrolase
Also called: RdmC; aclacinomycin methyl esterase

Reaction
- aclacinomycin T + H2O = 15-demethylaclacinomycin T + methanol

Reactions in KEGG
- epsilon-Rhodomycin T + H2O <=> 15-Demethoxy-epsilon-rhodomycin + Methanol (R09337)
- Aclacinomycin T + H2O <=> 15-Demethylaclacinomycin T + Methanol (R10545)

Substrates
- aclacinomycin T; H2O

Products
- 15-demethylaclacinomycin T; methanol

Pathways
- Biosynthesis of type II polyketide products (map01057)
- Biosynthesis of secondary metabolites (map01110)

Comment
- The enzyme is involved in the modification of the aklavinone skeleton in the biosynthesis of anthracyclines in Streptomyces species.

Orthologs
- aclacinomycin methylesterase (rdmC, K15957)

History
- EC 3.1.1.95 created 2013

References
- Wang Y et al. Modifications of aclacinomycin T by aclacinomycin methyl esterase (RdmC) and aclacinomycin-10-hydroxylase (RdmB) from Streptomyces purpurascens. Biochim Biophys Acta 1480:191-200 (2000) PMID:11004563
- Jansson A et al. Crystal structure of aclacinomycin methylesterase with bound product analogues: implications for anthracycline recognition and mechanism. J Biol Chem 278:39006-13 (2003) PMID:12878604
